# 17beta-estradiol 17-dehydrogenase / 3beta-hydroxysteroid 3-dehydrogenase
KEGG ortholog K22970
Symbol: DHRS11
EC: 1.1.1.62, 1.1.1.270

[Pathways]
* Steroid hormone biosynthesis (map00140)

[Functional classification]
* Enzymes > 1. Oxidoreductases > 1.1  Acting on the CH-OH group of donors > 1.1.1  With NAD+ or NADP+ as acceptor > 1.1.1.62  17beta-estradiol 17-dehydrogenase
* Enzymes > 1. Oxidoreductases > 1.1  Acting on the CH-OH group of donors > 1.1.1  With NAD+ or NADP+ as acceptor > 1.1.1.270  3beta-hydroxysteroid 3-dehydrogenase

[Genes in model organisms]
* Homo sapiens (human): DHRS11
* Mus musculus (house mouse): Dhrs11
* Rattus norvegicus (rat): Dhrs11
* Danio rerio (zebrafish): dhrs11b.2, dhrs11a, dhrs11b.1

[Cross-references]
* GO: 0004303 0050576

[References]
* Endo S et al. Human dehydrogenase/reductase (SDR family) member 11 is a novel type of 17beta-hydroxysteroid dehydrogenase. Biochem Biophys Res Commun 472:231-6 (2016) doi:10.1016/j.bbrc.2016.01.190
